Organism: Mus musculus
Source: MouseCyc (gene list; steps from MetaCyc)

Reactions in order:
1. L-phenylalanine + dioxygen + 5,6,7,8-tetrahydrobiopterin => L-tyrosine + a 4a-hydroxytetrahydrobiopterin (EC 1.14.16.1)

Genes (4): Pah, Paics, Pcbd1, Pcbd2

The pathway described above is: phenylalanine degradation I (aerobic)

Identifier: PHENYLALANINE-DEG1-PWY
Pathway class: L-phenylalanine Degradation
Expected taxonomic range: Fungi; Mammalia; Bacteria
